Pathway: methanogenesis from acetate
Organism: Methanosarcina barkeri (strain Fusaro / DSM 804)

Class: One-carbon metabolism

Member: Acetyl-CoA decarbonylase/synthase complex subunit alpha 1, gene cdhA1 (Mbar_A0204), UniProt Q46G04, EC 1.2.7.4
  CO + 2 oxidized [2Fe-2S]-[ferredoxin] + H2O = 2 reduced [2Fe-2S]-[ferredoxin] + CO2 + 2 H(+) [RHEA:21040]
  Cofactors: [4Fe-4S] cluster, [Ni-4Fe-4S] cluster
  Regulation: Carbon monoxide dehydrogenase activity is inhibited by KCN and is rapidly inactivated by O(2).
  Evidence for the pathway: curator inference (PMID:6425262)
Member: Acetyl-CoA decarbonylase/synthase complex subunit epsilon 1, gene cdhB1 (Mbar_A0203), UniProt Q46G05
  Function: Part of a complex that catalyzes the reversible cleavage of acetyl-CoA, allowing growth on acetate as sole source of carbon and energy. The alpha-epsilon subcomponent functions as a carbon monoxide dehydrogenase (PubMed:6425262). The precise role of the epsilon subunit is unclear; it may have a stabilizing role within the alpha(2)epsilon(2) component and/or be involved in electron transfer to FAD during a potential FAD-mediated CO oxidation (PubMed:18621675).
  Evidence for the pathway: curator inference (PMID:6425262)
